Sodium/nucleoside cotransporter 2 (gene SLC28A2, UniProt O43868, HMDBP02043, locus 15q15); also called CNT 2, Concentrative nucleoside transporter 2, Na(+)/nucleoside cotransporter 2, SPNT, Sodium-coupled nucleoside transporter 2, Sodium/purine nucleoside co-transporter, Solute carrier family 28 member 2, hCNT2

Organism: Homo sapiens
Location: Membrane; Multi-pass membrane protein
General function: Involved in nucleoside:sodium symporter activity
Specific function: Sodium-dependent and purine-selective transporter. Exhibits the transport characteristics of the nucleoside transport system cif or N1 subtype (N1/cif) (selective for purine nucleosides and uridine). Plays a critical role in specific uptake and salvage of purine nucleosides in kidney and other tissues.
Domains: Gate (PF07670), Nucleos_tra2_C (PF07662), Nucleos_tra2_N (PF01773)

Associated metabolites:
Sodium

Pathways:
Azathioprine Action Pathway (SMP00427); Mercaptopurine Action Pathway (SMP00428); Mercaptopurine Metabolism Pathway (SMP00609); Thioguanine Action Pathway (SMP00430)

Gene Ontology:
Biological process: nucleobase-containing compound metabolic process
Cellular component: integral to plasma membrane
Component: cell part; membrane
Function: transmembrane transporter activity; substrate-specific transmembrane transporter activity; nucleobase, nucleoside, nucleotide and nucleic acid transmembrane transporter activity; nucleoside transmembrane transporter activity; nucleoside:sodium symporter activity; nucleoside binding; transporter activity; binding
Molecular function: nucleoside binding; nucleoside:sodium symporter activity; purine nucleoside transmembrane transporter activity
Process: establishment of localization; transport

References:
PMID 14702039, PMID 15489334, PMID 10455109, PMID 9435697, PMID 10087507, PMID 15861032, PMID 17700367